Organism: Polynucleobacter necessarius subsp. necessarius (strain STIR1)

Sub-pathway: L-seryl-tRNA(Sec) from L-serine and tRNA(Sec)
Step 1 of 1: Serine--tRNA ligase, gene serS (Pnec_1159), UniProt B1XVE1, EC 6.1.1.11
  tRNA(Ser) + L-serine + ATP = L-seryl-tRNA(Ser) + AMP + diphosphate + H(+) [RHEA:12292]
  tRNA(Sec) + L-serine + ATP = L-seryl-tRNA(Sec) + AMP + diphosphate + H(+) [RHEA:42580]
  Location: Cytoplasm
  Evidence for the pathway: by sequence model

Pathway: selenocysteinyl-tRNA(Sec) biosynthesis (aminoacyl-trna biosynthesis) in Polynucleobacter necessarius subsp. necessarius (strain STIR1).
